MNXR179941: Bc26

Reaction: (E)-4-coumaroyl alcohol (MNXM1368977) = C02646_biomass (MNXM496881)
Not balanced or not checked.
Compounds:
- (E)-4-coumaroyl alcohol (MNXM1368977; chebi:64555), C9H10O2, charge 0, SMILES OC/C=C/C1=CC=C(O)C=C1
- C02646_biomass (MNXM496881; seedM:cpd29894)

The same reaction in each source database:
- ModelSEED rxn31626 (Bc26): p-Coumaryl alcohol = C02646_biomass
